Cytosolic carboxypeptidase-like protein 5 (gene AGBL5, UniProt Q58CX9, BMDBP02403)

Organism: Bos taurus
Type: enzyme
EC: 3.4.17.-, 3.4.17.24
General function: Amino acid transport and metabolism
Specific function: Metallocarboxypeptidase that mediates protein deglutamylation. Specifically catalyzes the deglutamylation of the branching point glutamate side chains generated by post-translational glutamylation in proteins such as tubulins. In contrast, it is not able to act as a long-chain deglutamylase that shortens long polyglutamate chains, a process catalyzed by AGTPBP1/CCP1, AGBL2/CCP2, AGBL3/CCP3, AGBL1/CCP4 and AGBL4/CCP6. Mediates deglutamylation of CGAS, regulating the antiviral activity of CGAS.

Associated metabolites:
Zinc